dihydrofolate reductase (bacterial) (EC 1.5.1.3): catalytic mechanism

Dihydrofolate reductase catalyses the reduction of 7,8-dihydrofolate (DHF) to 5,6,7,8-tetrahydrofolate (THF) by stereospecific hydride transfer from a NADPH cofactor to the C6 atom of the pterin ring with concomitant protonation at N(5). DHFR plays a central role cell maintenance of THF reserves, which are essential for purine and thimidylate synthesis and hence for cell growth and proliferation. As DHFR is the sole source of THF, the enzyme is the Achilles heel of rapidly proliferating cells and, therefore, has been a major focus in the development of anticancer and antibacterial reagents. Much interest has been generated in this enzyme due to its potential as a target for antibacterial and anticancer drugs. It is ubiquitous throughout evolution, but always most important in cells which are dividing rapidly, hence its value as a drug target against infections and cancer.
Reference protein: Dihydrofolate reductase, folA (P00381) of Lacticaseibacillus casei (Lactobacillus casei)
Reaction: NADPH (CHEBI:16474) + dihydrofolic acid (CHEBI:15633) + hydron (CHEBI:15378) => 5,6,7,8-tetrahydrofolic acid (CHEBI:20506) + NADP(+) (CHEBI:18009)

Mechanism proposal 1 (rating 3 of 3): This mechanism proceeds in a single step in which the hydride ion is added to C6 with concomitant protonation of the N5 from a conserved water molecule. The active site residues are responsible for maintaining the steric placement of the substrates and Asp26, shown to be critical to the mechanism, is part of a hydrogen bonding network that modifies the pKa of the N5 atom from 2.4 to 6.5 when bound in a ternary complex. Further, and somewhat unusually, catalysis in this enzyme is dependent on a number of non-polar residues.
Step 1. The dihydrofolate substrate undergoes a tautomerisation reaction, resulting in the deprotonation of water.
Chemical components: bimolecular nucleophilic addition, hydride transfer, overall reactant used, intermediate formation, proton transfer
References: Role of water in the catalytic cycle ofE. colidihydrofolate reductase (PMID:12021443); Direct Measurement of the pKaof Aspartic Acid 26 inLactobacillus caseiDihydrofolate Reductase: Implications for the Catalytic Mechanism (PMID:10387048); Energetically Most Likely Substrate and Active-Site Protonation Sites and Pathways in the Catalytic Mechanism of Dihydrofolate Reductase (PMID:11472112); Crystal structures of Escherichia coli and Lactobacillus casei dihydrofolate reductase refined at 1.7 A resolution. I. General features and binding of methotrexate. (PMID:6815178); Crystal structures of Escherichia coli dihydrofolate reductase: the NADP+ holoenzyme and the folate.NADP+ ternary complex. Substrate binding and a model for the transition state (PMID:2185835); Exploring the molecular mechanism of dihydrofolate reductase (PMID:1290933); Escherichia colidihydrofolate reductase catalyzed proton and hydride transfers: Temporal order and the roles of Asp27 and Tyr100 (PMID:25453098); Toward resolving the catalytic mechanism of dihydrofolate reductase using neutron and ultrahigh-resolution X-ray crystallography (PMID:25453083); Kinetic and Chemical Mechanism of the Dihydrofolate Reductase fromMycobacterium tuberculosis (PMID:21138249)

Catalytic residues:
- Trp22 (Trp21 in PDB 3dfr chain A, CATH 3.40.430.10): activator, hydrogen bond donor
- Asp27 (Asp26 in PDB 3dfr chain A, CATH 3.40.430.10): hydrogen bond acceptor, modifies pKa
- Thr117 (Thr116 in PDB 3dfr chain A, CATH 3.40.430.10): electrostatic stabiliser, hydrogen bond donor
- Leu95 (Leu94 in PDB 3dfr chain A, CATH 3.40.430.10), main-C: steric role
- Leu5 (Leu4 in PDB 3dfr chain A, CATH 3.40.430.10), main-C: steric role
- Leu20 (Leu19 in PDB 3dfr chain A, CATH 3.40.430.10): enhance reactivity
- Leu28 (Leu27 in PDB 3dfr chain A, CATH 3.40.430.10): steric locator
- Phe31 (Phe30 in PDB 3dfr chain A, CATH 3.40.430.10): steric locator
- Leu55 (Leu54 in PDB 3dfr chain A, CATH 3.40.430.10): steric locator
